# Bergenin
KEGG compound C09919

[Properties]
Formula: C14H16O9
Exact mass: 328.0794
Mol weight: 328.27

[Comment]
Same as: D01040

[Cross-references]
CAS: 477-90-7
PubChem: 12105
ChEBI: 69499
KNApSAcK: C00002981
J-GLOBAL: J475.124H
